EC 2.7.1.154: phosphatidylinositol-4-phosphate 3-kinase

Reaction catalysed:
- a 1,2-diacyl-sn-glycero-3-phospho-(1D-myo-inositol 4-phosphate) + ATP = a 1,2-diacyl-sn-glycero-3-phospho-(1D-myo-inositol-3,4-bisphosphate) + ADP + H(+)
Other names: C2-domain-containing phosphoinositide 3-kinase; phosphoinositide 3-kinase; type II phosphoinositide 3-kinase
Comments:
- This enzyme also phosphorylates PtdIns to PtdIns3P.
Class: Transferases (EC 2.-.-.-) > Transferring phosphorus-containing groups (EC 2.7.-.-) > Phosphotransferases with an alcohol group as acceptor (EC 2.7.1.-)
Rhea reactions: a 1,2-diacyl-sn-glycero-3-phospho-(1D-myo-inositol 4-phosphate) + ATP = a 1,2-diacyl-sn-glycero-3-phospho-(1D-myo-inositol-3,4-bisphosphate) + ADP + H(+) (RHEA:18373)
Cofactors recorded on its proteins: Ca(2+) (4), Mg(2+) (4), Mn(2+) (1)
Pathways recorded on its proteins:
- Phospholipid metabolism; phosphatidylinositol phosphate biosynthesis (3)

Swiss-Prot proteins (10 in 5 organisms):
- Homo sapiens (Human): PIK3C2A (O00443), PIK3C2B (O00750), PIK3C2G (O75747), PIK3CG (P48736)
- Mus musculus (Mouse): Pik3c2a (Q61194), Pik3c2g (O70167), Pik3cg (Q9JHG7)
- Pongo abelii (Sumatran orangutan) (Pongo pygmaeus abelii): PIK3C2A (Q5RAY1)
- Rattus norvegicus (Rat): Pik3c2g (O70173)
- Sus scrofa (Pig): PIK3CG (O02697)
